A KEGG ortholog group

[Functional classification]
* KEGG Orthology (KO) > Brite Hierarchies > Protein families: metabolism > Peptidases and inhibitors
* Enzymes > 3. Hydrolases > 3.4  Acting on peptide bonds (peptidases) > 3.4.17  Metallocarboxypeptidases > 3.4.17.4  this ortholog
* Peptidases and inhibitors > Metallo peptidases > Family M20

The ortholog described above: Gly-Xaa carboxypeptidase
KEGG ortholog K01293
EC: 3.4.17.4

[Genes in model organisms]
* Saccharomyces cerevisiae (budding yeast): CPS1
* Schizosaccharomyces pombe (fission yeast): cps1

[Cross-references]
* COG: COG0624

[References]
* Spormann DO et al. Biogenesis of the yeast vacuole (lysosome). The precursor forms of the soluble hydrolase carboxypeptidase yscS are associated with the vacuolar membrane. J Biol Chem 267:8021-9 (1992) PMID:1569061
